Organism: Homo sapiens

Regulation collected from pathway and interaction resources:
- FOXP3 (Forkhead box protein P3) regulates transcription of [this gene product] [HTRIdb; PMID 20554955]

Intercellular roles and location: intracellular

Target: GK3
Identifier: Q14409
Protein name: Glycerol kinase 3